Organism: Moorella thermoacetica (strain ATCC 39073 / JCM 9320)

Member: Lipoprotein signal peptidase, gene lspA (Moth_0868), UniProt Q2RK54, EC 3.4.23.36
  Release of signal peptides from bacterial membrane prolipoproteins. Hydrolyzes -Xaa-Yaa-Zaa-|-(S,diacylglyceryl)Cys-, in which Xaa is hydrophobic (preferably Leu), and Yaa (Ala or Ser) and Zaa (Gly or Ala) have small, neutral side chains.
  Location: Cell membrane; Multi-pass membrane protein
  Function: This protein specifically catalyzes the removal of signal peptides from prolipoproteins.
  Evidence for the pathway: by sequence model

Pathway: lipoprotein biosynthesis (signal peptide cleavage) (protein modification) in Moorella thermoacetica (strain ATCC 39073 / JCM 9320).
